Pathway figure: Critical genes and signalling pathways engage in T cell anti-tumour responses
Paper: Functional CRISPR screens in T cells reveal new opportunities for cancer immunotherapies. Minghua Xiang, et al. Mol Cancer. 2024;23(NA). PMC10996278, F6
Possible Homo sapiens genes, matched automatically to the figure's text: SOCS1, SOCS3, CUL5, FOXP3, GATA3, CD28, LTBR, CARD11, BCL10, MALT1, RELA, IRF4, PRDM1, BATF, TOX

Caption: Critical genes and signalling pathways engage in T cell anti-tumour responses. CRISPR screens results have revealed several intriguing genes and pathways that could potentially illuminate ways to enhance T cell functions in cancer immunotherapies. 1) JAK/STAT signalling pathway is essential in various cytokine production and transcription factors generation. Different interleukins and interferons mediate different biological function in T cell effector functions and fate determination. 2) NF-κB signalling pathway is indispensable for TCR signal transduction, and is correlated with enhanced T cell effector function and resistance to exhaustion. 3) BATF is an important AP-1 family transcription factor that functionally cooperates with IRF4 to regulate T cell proliferation, survival, and cytotoxicity. Critical T cell functional transcription factors including T-bet, Runx3, and Blimp-1 are also BATF-dependent. The role of BATF in T cell exhaustion remains unclear. Blimp-1 is highly expressed in exhausted T cells. Blimp-1 deficiency in CD8+ T cells indicates a higher possibility of memory cells and lower effector or exhausted phenotypes. TOX is a nuclear factor that maintains CD4+ and CD8+ T cell development, but leads to exhausted T cell phenotypes. Deletion of TOX in CD8+ T cells reverses the exhaustion markers expression, but fails to rescue the impaired effector function against tumours
